# GEMM_RNA_motif regulon

Organism: Shewanella piezotolerans WP3
Source: RegPrecise 3
Regulator type: RNA regulatory element
Size: 1 genes in 1 operons
Method: comparative genomics reconstruction; positions are relative to the first gene's start codon

Regulated operons:
- swp_0647. Element: ATGAAATGAAAGGCA... at -222 (score 20.1). Genes: swp_0647: Chitinase (EC 3.2.1.14).

Biological process: Second messenger response
Effector: Cyclic diguanylate
Regulator family: RF01051
Regulog: GEMM_RNA_motif - Shewanellaceae
